phenyl valerate
Homo sapiens, Comparative Toxicogenomics Database, MeSH C049867

Interactions in context:
- Acetylthiocholine inhibits the reaction [BCHE protein results in increased hydrolysis of phenyl valerate] (PMID 30877329)
- acetylthiocholine iodide inhibits the reaction [BCHE protein results in increased hydrolysis of phenyl valerate] (PMID 28299395)
- BCHE protein results in increased hydrolysis of phenyl valerate (PMID 28299395, 30877329)
- mipafox inhibits the reaction [BCHE protein results in increased hydrolysis of phenyl valerate] (PMID 28299395)
- Phenylmethylsulfonyl Fluoride inhibits the reaction [BCHE protein results in increased hydrolysis of phenyl valerate] (PMID 28299395)
- phenyl valerate inhibits the reaction [BCHE protein results in increased hydrolysis of acetylthiocholine iodide] (PMID 28299395)
- profenamine inhibits the reaction [BCHE protein results in increased hydrolysis of phenyl valerate] (PMID 28299395)
- Tetraisopropylpyrophosphamide inhibits the reaction [BCHE protein results in increased hydrolysis of phenyl valerate] (PMID 28299395)
- mipafox inhibits the reaction [PNPLA6 protein results in increased hydrolysis of phenyl valerate] (PMID 20603202)
- PNPLA6 protein mutant form results in decreased hydrolysis of phenyl valerate (PMID 20382209)
- PNPLA6 protein results in increased hydrolysis of phenyl valerate (PMID 20382209, 20603202)
- [PNPLA6 protein results in increased hydrolysis of phenyl valerate] which results in increased chemical synthesis of Phenol (PMID 20603202)
